iAF1260b: Tyrosine, Tryptophan, and Phenylalanine Metabolism
Organism: Escherichia coli str. K-12 substr. MG1655
22 reactions and 24 genes.
The model file names no subsystems; reactions are grouped by the subsystem or pathway that their identifiers have in BiGG, VMH, KEGG or MetaCyc, so a group may be only a fragment of its pathway.

1. 3-deoxy-D-arabino-heptulosonate 7-phosphate synthetase, EC 2.5.1.54
   D-Erythrose 4-phosphate + H2O + Phosphoenolpyruvate => 2-Dehydro-3-deoxy-D-arabino-heptonate 7-phosphate + Phosphate  (cytosol)
   Genes: aroG or aroF or aroH
   Rhea 14718, 14719; KEGG R01826; MetaNetX MNXR97218

2. 3-dehydroquinate synthase, EC 4.2.3.4
   2-Dehydro-3-deoxy-D-arabino-heptonate 7-phosphate => 3-Dehydroquinate + Phosphate  (cytosol)
   Genes: aroB
   Rhea 21968, 21970; KEGG R03083; MetaNetX MNXR97447

3. 3-dehydroquinate dehydratase, irreversible, EC 4.2.1.10
   3-Dehydroquinate => 3-Dehydroshikimate + H2O  (cytosol)
   Genes: aroD
   Rhea 21099, 21097; KEGG R03084; MetaNetX MNXR97449

4. Shikimate dehydrogenase, EC 1.1.1.25, 1.1.1.282
   3-Dehydroshikimate + H+ + Nicotinamide adenine dinucleotide phosphate - reduced <=> Nicotinamide adenine dinucleotide phosphate + Shikimate  (cytosol)
   Genes: ydiB or aroE
   Rhea 17739, 17738; KEGG R02413; MetaNetX MNXR104378

5. Shikimate kinase, EC 2.7.1.71
   ATP + Shikimate => ADP + H+ + Shikimate 5-phosphate  (cytosol)
   Genes: aroL or aroK
   Rhea 13121, 13122; KEGG R02412; MetaNetX MNXR104379

6. 3-phosphoshikimate 1-carboxyvinyltransferase, EC 2.5.1.19
   Phosphoenolpyruvate + Shikimate 5-phosphate <=> 5-O-(1-Carboxyvinyl)-3-phosphoshikimate + Phosphate  (cytosol)
   Genes: aroA
   Rhea 21259, 21257; KEGG R03460; MetaNetX MNXR103226

7. Chorismate synthase, EC 4.2.3.5
   5-O-(1-Carboxyvinyl)-3-phosphoshikimate => Chorismate + Phosphate  (cytosol)
   Genes: aroC
   Rhea 21020, 21023; KEGG R01714; MetaNetX MNXR96709

8. Anthranilate synthase, EC 4.1.3.27
   Chorismate + L-Glutamine => Anthranilate + L-Glutamate + H+ + Pyruvate  (cytosol)
   Genes: trpD and trpE
   Rhea 21734, 21733; KEGG R00986; MetaNetX MNXR95843

9. Acetyl-CoA:anthranilate acetyltransferase
   Acetyl-CoA + Anthranilate => N-Acetylanthranilate + Coenzyme A  (cytosol)
   Genes: nhoA
   Rhea 28551, 28550; MetaNetX MNXR95213

10. Anthranilate phosphoribosyltransferase, EC 2.4.2.18
   Anthranilate + 5-Phospho-alpha-D-ribose 1-diphosphate => Diphosphate + N-(5-Phospho-D-ribosyl)anthranilate  (cytosol)
   Genes: trpD
   Rhea 11771, 11770; KEGG R01073; MetaNetX MNXR95842

11. Phosphoribosylanthranilate isomerase (irreversible), EC 5.3.1.24
   N-(5-Phospho-D-ribosyl)anthranilate => 1-(2-Carboxyphenylamino)-1-deoxy-D-ribulose 5-phosphate  (cytosol)
   Genes: trpC
   Rhea 21543, 21542; KEGG R03509; MetaNetX MNXR103156

12. Indole-3-glycerol-phosphate synthase, EC 4.1.1.48
   1-(2-Carboxyphenylamino)-1-deoxy-D-ribulose 5-phosphate + H+ => C'-(3-Indolyl)-glycerol 3-phosphate + CO2 + H2O  (cytosol)
   Genes: trpC
   Rhea 23476, 23479; KEGG R03508; MetaNetX MNXR100814

13. Tryptophan synthase (indoleglycerol phosphate), EC 4.2.1.20
   C'-(3-Indolyl)-glycerol 3-phosphate + L-Serine => Glyceraldehyde 3-phosphate + H2O + L-Tryptophan  (cytosol)
   Genes: trpA and trpB
   Rhea 10535, 10533; KEGG R02722; MetaNetX MNXR104343

14. Tryptophanase (L-tryptophan), EC 4.1.99.1
   H2O + L-Tryptophan <=> Indole + Ammonium + Pyruvate  (cytosol)
   Genes: tnaA
   Rhea 19556, 19553; KEGG R00673; MetaNetX MNXR104941

15. Tryptophan synthase (indole), EC 4.2.1.122, 4.2.1.20
   Indole + L-Serine => H2O + L-Tryptophan  (cytosol)
   Genes: trpA and trpB
   Rhea 26436, 26435; KEGG R00674; MetaNetX MNXR104946

16. Tryptophan synthase (indoleglycerol phosphate), EC 4.1.2.8, 4.2.1.20
   C'-(3-Indolyl)-glycerol 3-phosphate => Glyceraldehyde 3-phosphate + Indole  (cytosol)
   Genes: trpA and trpB
   Rhea 14082, 14081; KEGG R02340; MetaNetX MNXR99889

17. Phenylalanine transaminase, EC 2.6.1.57, 2.6.1.5, 2.6.1.9, 2.6.1.1
   2-Oxoglutarate + L-Phenylalanine <=> L-Glutamate + Phenylpyruvate  (cytosol)
   Genes: ilvE or tyrB or aspC
   Rhea 25153, 25155; KEGG R00694; MetaNetX MNXR126234

18. Tyrosine transaminase, EC 2.6.1.57, 2.6.1.5, 2.6.1.9, 2.6.1.1
   2-Oxoglutarate + L-Tyrosine <=> 3-(4-Hydroxyphenyl)pyruvate + L-Glutamate  (cytosol)
   Genes: aspC or tyrB
   Rhea 15094, 15096; KEGG R00734; MetaNetX MNXR105000

19. Chorismate mutase, EC 5.4.99.5
   Chorismate => Prephenate  (cytosol)
   Genes: tyrA or pheA
   Rhea 13897, 13899; KEGG R01715; MetaNetX MNXR96708

20. Prephenate dehydrogenase, EC 1.3.1.12
   Nicotinamide adenine dinucleotide + Prephenate => 3-(4-Hydroxyphenyl)pyruvate + CO2 + Nicotinamide adenine dinucleotide - reduced  (cytosol)
   Genes: tyrA
   Rhea 13872, 13870; KEGG R01728; MetaNetX MNXR103121

21. Prephenate dehydratase, EC 4.2.1.91, 4.2.1.51
   H+ + Prephenate => CO2 + H2O + Phenylpyruvate  (cytosol)
   Genes: pheA
   Rhea 21648, 21649; KEGG R01373; MetaNetX MNXR126086

22. Phospho-L-tyrosine phosphatase (periplasmic)
   H2O + Phosphotyrosine => Phosphate + L-Tyrosine  (periplasm)
   Genes: aphA
   Rhea 30866, 30863; MetaNetX MNXR104998

Genes: nhoA, trpD, trpE, tyrA, pheA, aroC, aroG, aroF, aroH, aroB, aroD, trpC, ilvE, tyrB, aspC, aroA, ydiB, aroE, aroL, aroK, tnaA, trpA, trpB, aphA